# References for The PRD1 Phage DNA Delivery (PRD1-DD) Family (TC 1.K.2)

Grahn, A.M., R. Daugelavicius, and D.H. Bamford. (2002). Sequential model of phage PRD1 DNA delivery: active involvement of the viral membrane. Mol. Microbiol. 46: 1199-1209.
Poranen, M.M., R. Daugelavicius, and D.H. Bamford. (2002). Common principles in viral entry. Annu. Rev. Microbiol. 56: 521-538.